Itga4-Itgb1-Adam2 complex
Mus musculus, CORUM

This complex mediates sperm-egg fusion.

Synonyms: integrin complex
Functions: single organismal cell-cell adhesion
Purification: coimmunoprecipitation;  protein cross-linking with a bifunctional reagent
Reference: PMID 9889149

Subunits (3):
- Adam2 (a disintegrin and metallopeptidase domain 2): Disintegrin and metalloproteinase domain-containing protein 2
- Itga4 (integrin alpha 4): Integrin alpha-4 
- Itgb1 (integrin beta 1 (fibronectin receptor beta)): Integrin beta-1
